EC 3.1.1.117: (4-O-methyl)-D-glucuronate---lignin esterase (BRENDA) (part 1 of 5)

Charavgi, M.D.; Dimarogona, M.; Topakas, E.; Christakopoulos, P.; Chrysina, E.D. The structure of a novel glucuronoyl esterase from Myceliophthora thermophila gives new insights into its role as a potential biocatalyst (2013), Acta Crystallogr. Sect. D, 69, 63-73 .
Organisms: Thermothelomyces thermophilus, Thermothelomyces thermophilus ATCC 42464, Thermothelomyces thermophilus DSM 1799
Protein: ge2 (G2QJR6) (ge2 (G2QJR6): Sporotrichum thermophile; ge2 (G2QJR6): member of Carbohydrate Esterase Family 15) [Thermothelomyces thermophilus]; ge2 (G2QJR6) (Sporotrichum thermophile) [Thermothelomyces thermophilus ATCC 42464]; ge2 (G2QJR6) (member of Carbohydrate Esterase Family 15) [Thermothelomyces thermophilus DSM 1799]
Substrates and products: methyl 4-O-methyl-D-glucopyranuronate + H2O -> methanol + 4-O-methyl-D-glucopyranuronate [Thermothelomyces thermophilus, Thermothelomyces thermophilus ATCC 42464, Thermothelomyces thermophilus DSM 1799]; methyl-4-O-methyl-D-glucuronate + H2O -> methanol + 4-O-methyl-D-glucuronate [Thermothelomyces thermophilus, Thermothelomyces thermophilus ATCC 42464, Thermothelomyces thermophilus DSM 1799]
Function: evolution (the enzyme is a member of the CE15 family of carbohydrate esterases) [Thermothelomyces thermophilus]; three-dimensional homology structure modelling of StGE2 by molecular replacement using the structure of Cip2_GE (PDB ID 3pic, UniProt ID G0RV93) from Hypocrea jecorina strain QM6a as a starting model. The three-dimensional protein structures of wild-type and mutant enzymes have an alpha/beta-hydrolase fold with a three-layer alphabetaalpha-sandwich architecture and a Rossmann topology and comprise one molecule per asymmetric unit. The residues lining the H12 alpha-helix and the preceding loop region are distorted compared with those in the Cip2_GE structure since the N-linked glycosylation sequence motif (Asn-X-Ser) and the N-acetylglucosamine molecule bound at Asn447 observed in the latter are missing in StGE2 (Asn-X-Ala) is the corresponding motif in StGE2. Determination of the StGE2 catalytic site structure, overview. The catalytic triad residues, namely Ser213, Glu236 and His346, participate in a concrete ready-for-nucleophilic-attack configuration [Thermothelomyces thermophilus]
Variants: S213A (mutation in putative catalytic triad residue, crystallization data) [Thermothelomyces thermophilus]; S213A (site-directed mutagenesis, the S213A mutant exhibits a complete loss of enzyme activity towards methyl 4-O-methyl-D-glucopyranuronate, inactive mutant) [Thermothelomyces thermophilus]
Subunits: x * 43000, recombinant His-tagged enzyme, SDS-PAGE [Thermothelomyces thermophilus]; the three-dimensional protein structures of wild-type and mutant enzymes have an alpha/beta-hydrolase fold with a three-layer alphabetaalpha-sandwich architecture and a Rossmann topology and comprise one molecule per asymmetric unit [Thermothelomyces thermophilus]
Crystal structure: purified unliganded wild-type and mutant S213A enzymes, and S213A mutant in complex with a substrate analogue methyl 4-O-methyl-beta-D-glucopyranuronate, sitting drop vapour diffusion method, mixing of 10 mg/ml protein in 20 mM Tris-HCl, pH 8.0, with 30% w/v PEG 3350, 0.1 M Tris-HCl, pH 8.0, for the mutant and 0.1 M sodium acetate, pH 4.6, 25% v/v PEG 550 MME for the wild-type as precipitant solutions, at 16°C, X-ray diffraction structure determination and analysis at 1.55 A, 1.9 A, and 2.35 A resolution, respectively [Thermothelomyces thermophilus]; wild-type and mutant S213A, to 1.55 A and 1.9 A resolution, and mutant S213A in complex with substrate analogue, methyl 4-O-methyl-beta-D-glucopyranuronate. Serine-type hydrolase, its overall architecture follows the three-layer alphabetaalpha-sandwich hydrolase fold with a Rossmann-fold topology. Ser213, His346 and Glu236 are putative catalytic triad residues [Thermothelomyces thermophilus]
Cloning: gene ge2, sequence comparisons, recombinant expression of His-tagged wild-type and mutant enzymes in Pichia pastoris [Thermothelomyces thermophilus]
Purification: recombinant His-tagged wild-type and mutant enzymes from Pichia pastoris by nickel affinity chromatography [Thermothelomyces thermophilus]
Names used: 4-O-methyl-glucuronoyl methylesterase [Thermothelomyces thermophilus]; Ge2 [Thermothelomyces thermophilus]; glucuronoyl esterase [Thermothelomyces thermophilus]; StGE2 [Thermothelomyces thermophilus]

Topakas, E.; Moukouli, M.; Dimarogona, M.; Vafiadi, C.; Christakopoulos, P. Functional expression of a thermophilic glucuronyl esterase from Sporotrichum thermophile identification of the nucleophilic serine (2010), Appl. Microbiol. Biotechnol., 87, 1765-1772 .
Organisms: Thermothelomyces thermophilus, Thermothelomyces thermophilus DSM 1799, Thermothelomyces thermophilus ATCC 42464, Thermothelomyces thermophilus BCRC 31852
Protein: ge2 (G2QJR6) (ge2 (G2QJR6): Sporotrichum thermophile) [Thermothelomyces thermophilus, Thermothelomyces thermophilus DSM 1799]; ge2 (G2QJR6) (Sporotrichum thermophile) [Thermothelomyces thermophilus ATCC 42464, Thermothelomyces thermophilus BCRC 31852]
Substrates and products: 4-nitrophenyl 2-O-(methyl-4-O-methyl-alpha-D-glucopyranosyluronate)-beta-D-xylopyranoside + H2O -> methanol + 4-nitrophenyl 2-O-(4-O-methyl-alpha-D-glucopyranosyluronate)-beta-D-xylopyranoside [Thermothelomyces thermophilus, Thermothelomyces thermophilus ATCC 42464, Thermothelomyces thermophilus BCRC 31852, Thermothelomyces thermophilus DSM 1799]; methyl 4-O-methyl-alpha-D-glucopyranuronate + H2O -> methanol + 4-O-methyl-alpha-D-glucopyranuronate [Thermothelomyces thermophilus, Thermothelomyces thermophilus ATCC 42464, Thermothelomyces thermophilus BCRC 31852, Thermothelomyces thermophilus DSM 1799]; methyl 4-O-methyl-D-glucopyranuronate + H2O -> methanol + 4-O-methyl-D-glucopyranuronate [Thermothelomyces thermophilus, Thermothelomyces thermophilus ATCC 42464, Thermothelomyces thermophilus BCRC 31852, Thermothelomyces thermophilus DSM 1799]; enzyme is active on substrates containing glucuronic acid methyl ester [Thermothelomyces thermophilus, Thermothelomyces thermophilus ATCC 42464, Thermothelomyces thermophilus BCRC 31852, Thermothelomyces thermophilus DSM 1799]; the enzyme is active on substrates containing glucuronic acid methyl ester [Thermothelomyces thermophilus, Thermothelomyces thermophilus ATCC 42464, Thermothelomyces thermophilus BCRC 31852, Thermothelomyces thermophilus DSM 1799]
Inhibitors (-): PMSF (10 mM, 10 min, 60% loss of activity) [Thermothelomyces thermophilus]
Function: evolution (the enzyme belongs to the carbohydrate esterase family 15 (CE-15)) [Thermothelomyces thermophilus]; the consensus sequence G-C-S-R-X-G features the characteristic serine residue involved in the generally conserved catalytic mechanism of the esterase family, the candidate nucleophilic residue Ser213 is responsible for catalyzing the enzymatic reaction [Thermothelomyces thermophilus]; physiological function (the consensus sequence G-C-S-R-X-G features the characteristic serine residue involved in the generally conserved catalytic mechanism of the esterase family) [Thermothelomyces thermophilus]
Localisation: extracellular [Thermothelomyces thermophilus]
Variants: S213A (complete loss of activity) [Thermothelomyces thermophilus]; S213A (site-directed mutagenesis) [Thermothelomyces thermophilus]
Subunits: x * 42881, calulated, x * 43000, recombinant protein with His-tag [Thermothelomyces thermophilus]; x * 43000, recombinant enzyme, SDS-PAGE, x * 40056, sequence calculation [Thermothelomyces thermophilus]
pH optimum: 7 [Thermothelomyces thermophilus]
pH range: 5-8 (over 70% of maximal activity within this range, profile overview) [Thermothelomyces thermophilus]
Temperature optimum: 55 °C [Thermothelomyces thermophilus]
Temperature range: 30-70 °C (over 60% of maximal activity within this range, profile overview) [Thermothelomyces thermophilus]; 60-70 °C (more than 70% of maximum activity) [Thermothelomyces thermophilus]
pI: 5.76 (sequence calculation) [Thermothelomyces thermophilus]
pH stability: 4-10 [Thermothelomyces thermophilus]; 4-10 (recombinant purified esterase displays broad pH range stability between 4-10) [Thermothelomyces thermophilus]; 7 (55°C, 24 h, 53% loss of activity) [Thermothelomyces thermophilus]
Thermal stability: 50 °C (stable up to) [Thermothelomyces thermophilus]; 50 °C (recombinant purified enzyme, pH 7.0, stable up to for 24 h) [Thermothelomyces thermophilus]; 55 °C (pH 7.0, 24 h, 53% loss of activity) [Thermothelomyces thermophilus]; 55-60 °C (recombinant purified enzyme, pH 7.0, 55°C for 24 h, loss of 53% activity, inactivation above 60°C, half-lives are 22.5 h and 0.5 h at 55°C and 60°C, respectively) [Thermothelomyces thermophilus]
Cloning: expression in Pichia pastoris [Thermothelomyces thermophilus]; gene ge2, DNA and amino acid sequence determination and analysis, sequence comparisons, gene ge2 from the genomic DNA is successfully cloned in frame with the sequence for the Saccharomyces cerevisiae alpha-factor secretion signal under the transcriptional control of alcohol oxidase (AOX1) promoter and integrated in Pichia pastoris strain X-33 [Thermothelomyces thermophilus]
Purification: recombinant enzyme from Pichia pastoris strain X-33 by ultrafiltration, dialysis, immobilized metal-ion affinity chromatography, and again ultrafiltration and dialysis [Thermothelomyces thermophilus]
Names used: 4-O-methyl-glucuronoyl methylesterase (UniProt) [Thermothelomyces thermophilus]; Ge2 [Thermothelomyces thermophilus]; glucuronoyl esterase [Thermothelomyces thermophilus]; glucuronoyl esterase 2 [Thermothelomyces thermophilus]; StGE2 [Thermothelomyces thermophilus]

Katsimpouras, C.; Benarouche, A.; Navarro, D.; Karpusas, M.; Dimarogona, M.; Berrin, J.G.; Christakopoulos, P.; Topakas, E. Enzymatic synthesis of model substrates recognized by glucuronoyl esterases from Podospora anserina and Myceliophthora thermophila (2014), Appl. Microbiol. Biotechnol., 98, 5507-5516 .
Organisms: Podospora anserina, Podospora anserina DSM 980, Podospora anserina ATCC MYA-4624, Podospora anserina FGSC 10383, Podospora anserina S, Thermothelomyces thermophilus, Thermothelomyces thermophilus DSM 1799, Thermothelomyces thermophilus ATCC 42464, Thermothelomyces thermophilus BCRC 31852
Protein: ge1 (B2ABS0) (ge1 (B2ABS0): Pleurage anserina) [Podospora anserina, Podospora anserina DSM 980]; ge1 (B2ABS0) (Pleurage anserina) [Podospora anserina ATCC MYA-4624, Podospora anserina FGSC 10383, Podospora anserina S]; ge2 (G2QJR6) (ge2 (G2QJR6): Sporotrichum thermophile) [Thermothelomyces thermophilus, Thermothelomyces thermophilus DSM 1799]; ge2 (G2QJR6) (Sporotrichum thermophile) [Thermothelomyces thermophilus ATCC 42464, Thermothelomyces thermophilus BCRC 31852]
Substrates and products: 3-(4-hydroxyphenyl)-1-propyl D-glucopyranosyluronate + H2O -> ? [Podospora anserina]; 3-(4-hydroxyphenyl)prop-1-yl 4-O-methyl-D-glucopyranuronate + H2O -> 3-(4-hydroxyphenyl)-propan-1-ol + 4-O-methyl-D-glucopyranuronate [Podospora anserina, Podospora anserina ATCC MYA-4624, Podospora anserina DSM 980, Podospora anserina FGSC 10383, Podospora anserina S]; 3-phenyl-1-propyl D-glucopyranosyluronate + H2O -> ? [Thermothelomyces thermophilus, Podospora anserina]; 3-phenylprop-1-yl 4-O-methyl-D-glucopyranuronate + H2O -> 3-phenylpropan-1-ol + 4-O-methyl-D-glucopyranuronate [Thermothelomyces thermophilus, Podospora anserina, Thermothelomyces thermophilus ATCC 42464, Podospora anserina ATCC MYA-4624, Podospora anserina DSM 980, Podospora anserina FGSC 10383, Thermothelomyces thermophilus BCRC 31852, Podospora anserina S, Thermothelomyces thermophilus DSM 1799]; 4-nitrophenyl 2-O-(methyl-4-O-methyl-alpha-D-glucopyranosyluronate)-beta-D-xylopyranoside + H2O -> methanol + 4-nitrophenyl 2-O-(4-O-methyl-alpha-D-glucopyranosyluronate)-beta-D-xylopyranoside [Thermothelomyces thermophilus, Podospora anserina, Thermothelomyces thermophilus ATCC 42464, Podospora anserina ATCC MYA-4624, Podospora anserina DSM 980, Podospora anserina FGSC 10383, Thermothelomyces thermophilus BCRC 31852, Podospora anserina S, Thermothelomyces thermophilus DSM 1799]; cinnamyl 4-O-methyl-D-glucopyranuronate + H2O -> cinnamyl alcohol + 4-O-methyl-D-glucopyranuronate [Thermothelomyces thermophilus, Podospora anserina, Thermothelomyces thermophilus ATCC 42464, Podospora anserina ATCC MYA-4624, Podospora anserina DSM 980, Podospora anserina FGSC 10383, Thermothelomyces thermophilus BCRC 31852, Podospora anserina S, Thermothelomyces thermophilus DSM 1799]; methyl 4-O-methyl-D-glucopyranuronate + H2O -> methanol + 4-O-methyl-D-glucopyranuronate [Thermothelomyces thermophilus, Podospora anserina, Podospora anserina ATCC MYA-4624, Podospora anserina DSM 980, Podospora anserina FGSC 10383, Podospora anserina S]; no substrate: 3-(4-hydroxyphenyl)-1-propyl 4-O-methyl-D-glucopyranuronate [Thermothelomyces thermophilus, Thermothelomyces thermophilus ATCC 42464, Thermothelomyces thermophilus BCRC 31852, Thermothelomyces thermophilus DSM 1799]; molecular docking of model substrates in the catalytic site of StGE2 [Thermothelomyces thermophilus, Thermothelomyces thermophilus ATCC 42464, Thermothelomyces thermophilus BCRC 31852, Thermothelomyces thermophilus DSM 1799]; trans-3-phenyl-2-propen-1-yl D-glucopyranosyluronate + H2O -> ? [Thermothelomyces thermophilus, Podospora anserina]
KM: Michaelis-Menten kinetics [Podospora anserina]; StGE2 hydrolysis results towards ester VI, a substrate analogue with a hydroxyl substituent on benzene ring, are unable to fit in Michaelis-Menten function, as plateau is not achieved up to substrate concentrations of 8.0 mM, the Km value is estimated erroneously high, indicating low specificity of StGE2 for substrate VI [Thermothelomyces thermophilus]; 0.94 mM for 3-phenyl-1-propyl D-glucopyranosyluronate (pH 7.0, 50°C, recombinant enzyme) [Podospora anserina]; 0.94 mM for 3-phenylprop-1-yl 4-O-methyl-D-glucopyranuronate (pH 6.0, 50°C) [Podospora anserina]; 1.34 mM for 3-(4-hydroxyphenyl)-1-propyl D-glucopyranosyluronate (pH 7.0, 50°C, recombinant enzyme) [Podospora anserina]; 1.34 mM for 3-(4-hydroxyphenyl)prop-1-yl 4-O-methyl-D-glucopyranuronate (pH 6.0, 50°C) [Podospora anserina]; 2.66 mM for trans-3-phenyl-2-propen-1-yl D-glucopyranosyluronate (pH 7.0, 50°C, recombinant enzyme) [Podospora anserina]; 2.66 mM for cinnamyl 4-O-methyl-D-glucopyranuronate (pH 6.0, 50°C) [Podospora anserina]; 3.63 mM for trans-3-phenyl-2-propen-1-yl D-glucopyranosyluronate (pH 7.0, 50°C, recombinant enzyme) [Thermothelomyces thermophilus]; 3.63 mM for cinnamyl 4-O-methyl-D-glucopyranuronate (pH 6.0, 50°C) [Thermothelomyces thermophilus]; 7.24 mM for 3-phenyl-1-propyl D-glucopyranosyluronate (pH 7.0, 50°C, recombinant enzyme) [Thermothelomyces thermophilus]; 7.24 mM for 3-phenylprop-1-yl 4-O-methyl-D-glucopyranuronate (pH 6.0, 50°C) [Thermothelomyces thermophilus]
kcat: 0.19 s-1 for 3-(4-hydroxyphenyl)prop-1-yl 4-O-methyl-D-glucopyranuronate (pH 6.0, 50°C) [Podospora anserina]; 0.19 s-1 for 3-(4-hydroxyphenyl)-1-propyl D-glucopyranosyluronate (pH 7.0, 50°C, recombinant enzyme) [Podospora anserina]; 0.77 s-1 for 3-phenylprop-1-yl 4-O-methyl-D-glucopyranuronate (pH 6.0, 50°C) [Podospora anserina]; 0.78 s-1 for 3-phenyl-1-propyl D-glucopyranosyluronate (pH 7.0, 50°C, recombinant enzyme) [Podospora anserina]; 1.93 s-1 for cinnamyl 4-O-methyl-D-glucopyranuronate (pH 6.0, 50°C) [Thermothelomyces thermophilus]; 1.93 s-1 for trans-3-phenyl-2-propen-1-yl D-glucopyranosyluronate (pH 7.0, 50°C, recombinant enzyme) [Thermothelomyces thermophilus]; 2.77 s-1 for 3-phenylprop-1-yl 4-O-methyl-D-glucopyranuronate (pH 6.0, 50°C) [Thermothelomyces thermophilus]; 2.77 s-1 for 3-phenyl-1-propyl D-glucopyranosyluronate (pH 7.0, 50°C, recombinant enzyme) [Thermothelomyces thermophilus]; 5.25 s-1 for cinnamyl 4-O-methyl-D-glucopyranuronate (pH 6.0, 50°C) [Podospora anserina]; 5.26 s-1 for trans-3-phenyl-2-propen-1-yl D-glucopyranosyluronate (pH 7.0, 50°C, recombinant enzyme) [Podospora anserina]
kcat/KM: 0.14 mM-1 s-1 for 3-(4-hydroxyphenyl)prop-1-yl 4-O-methyl-D-glucopyranuronate (pH 6.0, 50°C) [Podospora anserina]; 0.14 mM-1 s-1 for 3-(4-hydroxyphenyl)-1-propyl D-glucopyranosyluronate (pH 7.0, 50°C, recombinant enzyme) [Podospora anserina]; 0.38 mM-1 s-1 for 3-phenylprop-1-yl 4-O-methyl-D-glucopyranuronate (pH 6.0, 50°C) [Thermothelomyces thermophilus]; 0.38 mM-1 s-1 for 3-phenyl-1-propyl D-glucopyranosyluronate (pH 7.0, 50°C, recombinant enzyme) [Thermothelomyces thermophilus]; 0.53 mM-1 s-1 for cinnamyl 4-O-methyl-D-glucopyranuronate (pH 6.0, 50°C) [Thermothelomyces thermophilus]; 0.53 mM-1 s-1 for trans-3-phenyl-2-propen-1-yl D-glucopyranosyluronate (pH 7.0, 50°C, recombinant enzyme) [Thermothelomyces thermophilus]; 0.82 mM-1 s-1 for 3-phenylprop-1-yl 4-O-methyl-D-glucopyranuronate (pH 6.0, 50°C) [Podospora anserina]; 0.82 mM-1 s-1 for 3-phenyl-1-propyl D-glucopyranosyluronate (pH 7.0, 50°C, recombinant enzyme) [Podospora anserina]; 1.97 mM-1 s-1 for cinnamyl 4-O-methyl-D-glucopyranuronate (pH 6.0, 50°C) [Podospora anserina]; 1.98 mM-1 s-1 for trans-3-phenyl-2-propen-1-yl D-glucopyranosyluronate (pH 7.0, 50°C, recombinant enzyme) [Podospora anserina]
Function: evolution (the enzyme belongs to the carbohydrate esterase family, CE15) [Thermothelomyces thermophilus]; evolution (the enzyme belongs to the carbohydrate esterase family, CE15. The conserved sequence G-C-S-R-N-G contains the catalytic nucleophile serine as component of the catalytic site of CE15 hydrolases) [Podospora anserina]; docking calculations using the crystal structure of GE2 S213A mutant from Myceliophthora thermophila in complex with methyl 4-O-methyl-beta-D-glucopyranuronate (PDB code 4G4J) as template. Enzyme GE1 possesses a N-terminal family 1 carbohydrate-binding module (CBM) and a catalytic domain, linked by a hinge region. The conserved sequence G-C-S-R-N-G contains the catalytic nucleophile serine as component of the catalytic site [Podospora anserina]; molecular docking calculations using the crystal structure of GE2 S213A mutant from Myceliophthora thermophila in complex with methyl 4-O-methyl-beta-D-glucopyranuronate (PDB code 4G4J) as template [Thermothelomyces thermophilus]
Localisation: extracellular [Podospora anserina]
Post-translational modification: glycoprotein (the enzyme GE1 possesses a N-terminal family 1 carbohydrate-binding module (CBM) and a catalytic domain, linked by a hinge region. No potential N-glycosylation sites are identified along the whole protein sequence, but 22 O-glycosylation sites are predicted located in the linker region upstream of the catalytic domain of PaGE1) [Podospora anserina]
Subunits: x * 50942, calculated, x * 63000, SDS-PAGE of recombinant protein [Podospora anserina]; x * 63000, recombinant enzyme, SDS-PAGE, x * 51700, about, sequence calculation [Podospora anserina]; the sequence predicts a family 1 carbohydrate-binding module (CBM1) (22-59), a linker peptide (60-105), and a catalytic CE15 module (106-481) [Podospora anserina]
pH optimum: 7 (assay at) [Thermothelomyces thermophilus, Podospora anserina]
pH range: 5-8 (high activity at) [Podospora anserina]
Temperature optimum: 50 °C (assay at) [Thermothelomyces thermophilus]; 55 °C [Podospora anserina]
pI: 6.9 (sequence calculation) [Podospora anserina]; 7.6 (isolelectric focusing, isoform 1) [Podospora anserina]; 8.2 (isolelectric focusing, isoform 2) [Podospora anserina]; 8.5 (calculated) [Podospora anserina]
Crystal structure: molecular docking of substrates [Thermothelomyces thermophilus, Podospora anserina]
Cloning: expression in Pichia pastoris [Podospora anserina]; gene ge2, functional recombinant expression of C-terminally His6-tagged enzyme in Pichia pastoris strain X-33 under transcriptional control of alcohol oxidase (AOX1) promoter [Thermothelomyces thermophilus]; gene page1, functional recombinant expression of C-terminally His6-tagged enzyme in Pichia pastoris strain X-33 under transcriptional control of alcohol oxidase (AOX1) promoter [Podospora anserina]
Purification: recombinant His6-tagged enzyme from Pichia pastoris by nickel affinity chromatography to homogeneity [Thermothelomyces thermophilus, Podospora anserina]
Names used: 4-O-methyl-glucuronoyl methylesterase [Podospora anserina]; GE1 [Podospora anserina]; Ge2 [Thermothelomyces thermophilus]; glucuronoyl esterase [Thermothelomyces thermophilus, Podospora anserina]; glucuronoyl esterase 1 [Podospora anserina]; glucuronoyl esterase 2 [Thermothelomyces thermophilus]; MYCTH_55568 (locus name) [Thermothelomyces thermophilus]; PaGE1 [Podospora anserina]; podansg148 (locus name) [Podospora anserina]; StGE2 [Thermothelomyces thermophilus]

Li, X.L.; Spanikova, S.; de Vries, R.P.; Biely, P. Identification of genes encoding microbial glucuronoyl esterases (2007), FEBS Lett., 581, 4029-4035 .
Organisms: Trichoderma reesei, Trichoderma reesei QM6a
Protein: cip2 (G0RV93) (cip2 (G0RV93): Trichoderma reesei) [Trichoderma reesei, Trichoderma reesei QM6a]
Substrates and products: 3-(4-methoxyphenyl)propyl methyl 4-O-methyl-alpha-D-glucopyranosiduronate + H2O -> methanol + 3-(4-methoxyphenyl)propyl 4-O-methyl-alpha-D-glucopyranosiduronate (a chromogenic substrate) [Trichoderma reesei, Trichoderma reesei QM6a]; 3-(4-methoxyphenyl)propyl-methyl-4-O-methyl-alpha-D-glucopyranuronate + H2O -> methanol + 3-(4-methoxyphenyl)propyl-4-O-methyl-alpha-D-glucopyranuronate (substrate mimicking the ligninhemicellulose linkage) [Trichoderma reesei, Trichoderma reesei QM6a]; 4-nitrophenyl 2-O-(methyl-4-O-methyl-alpha-D-glucopyranosyluronate)-beta-D-xylopyranoside + H2O -> methanol + 4-nitrophenyl 2-O-(4-O-methyl-alpha-D-glucopyranosyluronate)-beta-D-xylopyranoside [Trichoderma reesei, Trichoderma reesei QM6a]; 4-nitrophenyl 2-O-(methyl-4-O-methyl-alpha-D-glucopyranosyluronate)-beta-D-xylopyranoside + H2O -> methanol + 4-nitrophenyl 2-O-(4-O-methyl-alpha-D-glucopyranosyluronate)-beta-D-xylopyranoside (a chromogenic substrate) [Trichoderma reesei, Trichoderma reesei QM6a]; methyl 4-O-methyl-D-glucopyranuronate + H2O -> methanol + 4-O-methyl-D-glucopyranuronate [Trichoderma reesei, Trichoderma reesei QM6a]; O-methyl-alpha-D-glucopyranuronate + H2O -> methanol + alpha-D-glucuronic acid [Trichoderma reesei]
Inhibitors (-): not inhibitory: EDTA up to 5 mM [Trichoderma reesei]; PMSF (1 mM, 10 min, 20% loss of activity. 5 mM, 10 mon, 80% loss of activity; 5-10 mM, over 80% inhibition) [Trichoderma reesei]
KM: 0.5 mM for 4-nitrophenyl 2-O-(methyl-4-O-methyl-alpha-D-glucopyranosyluronate)-beta-D-xylopyranoside (pH 5.5, 30°C) [Trichoderma reesei]
kcat: 4.5 s-1 for 4-nitrophenyl 2-O-(methyl-4-O-methyl-alpha-D-glucopyranosyluronate)-beta-D-xylopyranoside (pH 5.5, 30°C) [Trichoderma reesei]
kcat/KM: 9 mM-1 s-1 for 4-nitrophenyl 2-O-(methyl-4-O-methyl-alpha-D-glucopyranosyluronate)-beta-D-xylopyranoside (pH 5.5, 30°C) [Trichoderma reesei]; 9.7 mM-1 s-1 for 4-nitrophenyl 2-O-(methyl-4-O-methyl-alpha-D-glucopyranosyluronate)-beta-D-xylopyranoside (pH 5.5, 30°C) [Trichoderma reesei]
Function: enzyme structure homology modelling [Trichoderma reesei]; physiological function (Cip2 protein is a bimodular protein in which the catalytic module is connected to a carbohydrate binding module of family 1) [Trichoderma reesei]
Expression: up-regulated (up-regulated under conditions of induction of cellulolytic and hemicellulolytic enzymes) [Trichoderma reesei]; up-regulated (the cip2 gene of Hypocrea jecorina is upregulated under conditions of induction of cellulolytic and hemicellulolytic enzymes) [Trichoderma reesei]
Localisation: extracellular [Trichoderma reesei]
Post-translational modification: glycoprotein (family 1 CBM sequences are found in enzyme TrCip2, N-glycosylation site N447QS might be glycosylated. N- and/or O-glycosylation is commonly found for secreted proteins by Hypocrea jecorina) [Trichoderma reesei]
Subunits: x * 46400, sequence calculation, x * 55000, recombinant enzyme, SDS-PAGE [Trichoderma reesei]; monomer (1 * 46400, calculated, 1 * 55000, SDS-PAGE) [Trichoderma reesei]; the mass of the Cip2 CBM and linker (unglycosylated) domains is 3.73 kDa and 3.92 kDa, respectively. Peptide mapping, pepitdes are identified by HPLC/tandem mass spectrometry after trypsin digestion of Cip2 [Trichoderma reesei]
Molecular weight: 50000 Da (gel filtration) [Trichoderma reesei]
pH optimum: 5.5 [Trichoderma reesei]; 5.5 (substrate 4-nitrophenyl 2-O-(methyl-4-O-methyl-alpha-D-glucopyranosyluronate)-beta-D-xylopyranoside) [Trichoderma reesei]
Temperature optimum: 40-60 °C [Trichoderma reesei]
Temperature range: 40-60 °C [Trichoderma reesei]
pI: 7.09 (isoelectric focusing) [Trichoderma reesei]; 7.9 (isoelectric focusing) [Trichoderma reesei]
Cloning: expression in Hypocrea jecorina [Trichoderma reesei]; gene cip2, sequence and domain comparisons, functional recombinant overexpression of enzyme Cip2 under cellulase-induction conditions in Hypocrea jecorina strain Rut C-30 using the cel7A promoter, the cel5A signal peptide and carbohydrate-binding module (CBM)-coding region, and the Escherichia coli hygromycin B phosphotransferase gene. The recombinant enzyme is secreted [Trichoderma reesei]
Purification: recombinant enzyme Cip2 from overexpressing Hypocrea jecorina strain Rut C-30 to homogeneity by ammonium sulfate fractionation, hydrophobic interaction and anion exchange chromatography [Trichoderma reesei]
Names used: 4-O-methyl-glucuronoyl methylesterase (UniProt) [Trichoderma reesei]; Cip2 [Trichoderma reesei]; glucuronoyl esterase [Trichoderma reesei]; TrCip2 [Trichoderma reesei]

Franova, L.; Puchart, V.; Biely, P. beta-Glucuronidase-coupled assays of glucuronoyl esterases (2016), Anal. Biochem., 510, 114-119 .
Organisms: Ruminococcus flavefaciens, Schizophyllum commune, Schizophyllum commune H4-8, Trichoderma reesei, Trichoderma reesei QM6a
Protein: cesA (Q9RLB8) [Ruminococcus flavefaciens]; SCHCODRAFT_238770 (D8QLP9) [Schizophyllum commune, Schizophyllum commune H4-8]; cip2 (G0RV93) (i.e.Trichoderma reesei) [Trichoderma reesei, Trichoderma reesei QM6a]
Substrates and products: methyl (4-nitrophenyl beta-D-glucopyranosid)uronate + H2O -> 4-nitrophenyl beta-D-glucopyranosiduronic acid + methanol [Trichoderma reesei, Ruminococcus flavefaciens, Schizophyllum commune, Schizophyllum commune H4-8, Trichoderma reesei QM6a]; methyl (5-bromo-4-chloro-3-indolyl beta-D-glucopyranosid)uronate + H2O -> 5-bromo-4-chloro-3-indolyl beta-D-glucopyranosiduronic acid + methanol [Trichoderma reesei, Ruminococcus flavefaciens, Schizophyllum commune, Schizophyllum commune H4-8, Trichoderma reesei QM6a]
Application: biotechnology (glucuronoyl esterases are microbial enzymes with potential to cleave the ester bonds between lignin alcohols and xylan-bound 4-O-methyl-D-glucuronic acid in plant cell walls. This activity renders glucuronoyl esterases attractive research targets for biotechnological applications. One of the factors impeding the progress in glucuronoyl esterases research is the lack of suitable substrates. A facile preparation is described of methyl esters of chromogenic 4-nitrophenyl and 5-bromo-4-chloro-3-indolyl beta-D-glucuronides for qualitative and quantitative glucuronoyl esterase assay coupled with beta-glucuronidase as the auxiliary enzyme. The indolyl derivative affording a blue indigo-type product is suitable for rapid and sensitive assay of glucuronoyl esterase in commercial preparations as well as for high throughput screening of microorganisms and genomic and metagenomic libraries) [Trichoderma reesei, Ruminococcus flavefaciens, Schizophyllum commune]

Biely, P. Microbial glucuronoyl esterases 10 years after discovery (2016), Appl. Environ. Microbiol., 82, 7014-7018 .
Organisms: Phanerochaete carnosa, Phanerochaete carnosa HHB-10118-sp, Phanerodontia chrysosporium, Phanerodontia chrysosporium ATCC MYA-4764, Phanerodontia chrysosporium FGSC 9002, Phanerodontia chrysosporium RP-78, Podospora anserina, Podospora anserina ATCC MYA-4624, Podospora anserina DSM 980, Podospora anserina S, Ruminococcus flavefaciens, Schizophyllum commune, Schizophyllum commune FGSC 9210, Schizophyllum commune H4-8, Sodiomyces alcalophilus, Teredinibacter turnerae, Teredinibacter turnerae ATCC 39867, Teredinibacter turnerae T7901, Thermothelomyces thermophilus, Thermothelomyces thermophilus ATCC 42464, Thermothelomyces thermophilus BCRC 31852, Thermothelomyces thermophilus DSM 1799, Trichoderma reesei, Trichoderma reesei QM6a
Protein: PHACADRAFT_247750 (K5XDZ6) (Peniophora carnosa) [Phanerochaete carnosa, Phanerochaete carnosa HHB-10118-sp]; e_gw1.18.61.1 (P0CT87), e_gw1.11.1537.1 (P0CT88) (e_gw1.18.61.1 (P0CT87): Sporotrichum pruinosum; e_gw1.11.1537.1 (P0CT88): Sporotrichum pruinosum) [Phanerodontia chrysosporium, Phanerodontia chrysosporium ATCC MYA-4764, Phanerodontia chrysosporium FGSC 9002, Phanerodontia chrysosporium RP-78]; ge1 (B2ABS0) [Podospora anserina, Podospora anserina ATCC MYA-4624, Podospora anserina DSM 980, Podospora anserina S]; cesA (Q9RLB8) (cesA (Q9RLB8): a multidomain esterase composed of acetylxylan esterase, EC 3.1.1.72, and 4-O-methyl-glucuronoyl methylesterase) [Ruminococcus flavefaciens]; SCHCODRAFT_238770 (D8QLP9) [Schizophyllum commune, Schizophyllum commune FGSC 9210, Schizophyllum commune H4-8]; A0A1D8EJG8 (Acremonium alcalophilum) [Sodiomyces alcalophilus]; TERTU_0517 (C5BN23) [Teredinibacter turnerae, Teredinibacter turnerae ATCC 39867, Teredinibacter turnerae T7901]; ge2 (G2QJR6) (Sporotrichum thermophile) [Thermothelomyces thermophilus, Thermothelomyces thermophilus ATCC 42464, Thermothelomyces thermophilus BCRC 31852, Thermothelomyces thermophilus DSM 1799]; cip2 (G0RV93) (cip2 (G0RV93): Trichoderma reesei; cip2 (G0RV93): i.e. Trichoderma reesei) [Trichoderma reesei]; cip2 (G0RV93) (i.e. Trichoderma reesei) [Trichoderma reesei QM6a]
Natural substrates and products: 4-O-methyl-D-glucuroxylan methyl ester + H2O -> 4-O-methyl-D-glucuroxylan + methanol [Thermothelomyces thermophilus, Trichoderma reesei, Podospora anserina, Ruminococcus flavefaciens, Schizophyllum commune, Sodiomyces alcalophilus, Phanerochaete carnosa, Phanerodontia chrysosporium, Teredinibacter turnerae, Thermothelomyces thermophilus ATCC 42464, Podospora anserina ATCC MYA-4624, Podospora anserina DSM 980, Phanerodontia chrysosporium ATCC MYA-4764, Phanerodontia chrysosporium FGSC 9002, Thermothelomyces thermophilus BCRC 31852, Podospora anserina S, Schizophyllum commune H4-8, Teredinibacter turnerae ATCC 39867, Trichoderma reesei QM6a, Thermothelomyces thermophilus DSM 1799, Schizophyllum commune FGSC 9210, Teredinibacter turnerae T7901, Phanerochaete carnosa HHB-10118-sp, Phanerodontia chrysosporium RP-78]
Substrates and products: the enzyme GE enzymes are active on alkyl and alkyl aryl alcohol esters of MeGlcA and GlcA or their glycosides. The GEs do not differentiate esters of alpha- or beta-glucuronides [Thermothelomyces thermophilus, Trichoderma reesei, Podospora anserina, Ruminococcus flavefaciens, Schizophyllum commune, Phanerochaete carnosa, Phanerodontia chrysosporium, Teredinibacter turnerae, Thermothelomyces thermophilus ATCC 42464, Podospora anserina ATCC MYA-4624, Podospora anserina DSM 980, Phanerodontia chrysosporium ATCC MYA-4764, Phanerodontia chrysosporium FGSC 9002, Thermothelomyces thermophilus BCRC 31852, Podospora anserina S, Schizophyllum commune H4-8, Teredinibacter turnerae ATCC 39867, Trichoderma reesei QM6a, Thermothelomyces thermophilus DSM 1799, Schizophyllum commune FGSC 9210, Teredinibacter turnerae T7901, Phanerochaete carnosa HHB-10118-sp, Phanerodontia chrysosporium RP-78]; the enzyme GE enzymes are active on alkyl and alkyl aryl alcohol esters of MeGlcA and GlcA or their glycosides. The GEs do not differentiate esters of alpha- or beta-glucuronides. The recombinant GE from Acremonium alcalophilum reduces the molecular mass of isolated lignin-carbohydrate complexes from spruce and birch [Sodiomyces alcalophilus]; the enzyme GE enzymes are active on alkyl and alkyl aryl alcoholesters of MeGlcA and GlcA or their glycosides. The GEs do not differentiate esters of alpha- or beta-glucuronides [Phanerochaete carnosa, Phanerochaete carnosa HHB-10118-sp]